Organism: Homo sapiens
Source: DisGeNet, disease

Members (12):
FIG4, HOXD10, KIF1A, LRSAM1, MORC2, MPZ, PMP22, RETREG1, SCN9A, SLC25A46, TRPV4, WNK1

Category: Hereditary Motor and Sensory-Neuropathy Type II